Organism: Escherichia coli O127:H6 (strain E2348/69 / EPEC)

Sub-pathway: chorismate from D-erythrose 4-phosphate and phosphoenolpyruvate
Step 2 of 7: 3-dehydroquinate synthase, gene aroB (E2348C_3633), UniProt B7UK94, EC 4.2.3.4
  7-phospho-2-dehydro-3-deoxy-D-arabino-heptonate = 3-dehydroquinate + phosphate [RHEA:21968]
  Cofactors: Co(2+), Zn(2+), NAD(+)
  Location: Cytoplasm
  Evidence for the pathway: by sequence model
Step 3 of 7: 3-dehydroquinate dehydratase, gene aroD (E2348C_1778), UniProt B7US32, EC 4.2.1.10
  3-dehydroquinate = 3-dehydroshikimate + H2O [RHEA:21096]
  Function: Involved in the third step of the chorismate pathway, which leads to the biosynthesis of aromatic amino acids. Catalyzes the cis-dehydration of 3-dehydroquinate (DHQ) and introduces the first double bond of the aromatic ring to yield 3-dehydroshikimate.
  Evidence for the pathway: by sequence model
Step 4 of 7: Shikimate dehydrogenase (NADP(+)), gene aroE (E2348C_3544), UniProt B7UK05, EC 1.1.1.25
  shikimate + NADP(+) = 3-dehydroshikimate + NADPH + H(+) [RHEA:17737]
  Evidence for the pathway: by sequence model
Step 4 of 7: Quinate/shikimate dehydrogenase, gene ydiB (E2348C_1777), UniProt B7US31, EC 1.1.1.282
  L-quinate + NAD(+) = 3-dehydroquinate + NADH + H(+) [RHEA:22364]
  L-quinate + NADP(+) = 3-dehydroquinate + NADPH + H(+) [RHEA:18425]
  shikimate + NADP(+) = 3-dehydroshikimate + NADPH + H(+) [RHEA:17737]
  shikimate + NAD(+) = 3-dehydroshikimate + NADH + H(+) [RHEA:17741]
  Evidence for the pathway: by sequence model
Step 5 of 7: Shikimate kinase 2, gene aroL (E2348C_0324), UniProt B7UJL2, EC 2.7.1.71
  shikimate + ATP = 3-phosphoshikimate + ADP + H(+) [RHEA:13121]
  Cofactors: Mg(2+)
  Location: Cytoplasm
  Evidence for the pathway: by sequence model
Step 6 of 7: 3-phosphoshikimate 1-carboxyvinyltransferase, gene aroA (E2348C_0901), UniProt B7UMZ4, EC 2.5.1.19
  3-phosphoshikimate + phosphoenolpyruvate => 5-O-(1-carboxyvinyl)-3-phosphoshikimate + phosphate [RHEA:21256]
  Location: Cytoplasm
  Function: Catalyzes the transfer of the enolpyruvyl moiety of phosphoenolpyruvate (PEP) to the 5-hydroxyl of shikimate-3-phosphate (S3P) to produce enolpyruvyl shikimate-3-phosphate and inorganic phosphate.
  Evidence for the pathway: by sequence model
Step 7 of 7: Chorismate synthase, gene aroC (E2348C_2469), UniProt B7UFY7, EC 4.2.3.5
  5-O-(1-carboxyvinyl)-3-phosphoshikimate = chorismate + phosphate [RHEA:21020]
  Cofactors: FMNH2
  Function: Catalyzes the anti-1,4-elimination of the C-3 phosphate and the C-6 proR hydrogen from 5-enolpyruvylshikimate-3-phosphate (EPSP) to yield chorismate, which is the branch point compound that serves as the starting substrate for the three terminal pathways of aromatic amino acid biosynthesis. This reaction introduces a second double bond into the aromatic ring system.
  Evidence for the pathway: by sequence model

Pathway: chorismate biosynthesis (metabolic intermediate biosynthesis) in Escherichia coli O127:H6 (strain E2348/69 / EPEC).
